cxc chemokine
Organism: Homo sapiens
Source: HGNC, functional category of intercellular communication
Parent category: receptor

Members (6):
- CXCR1, CXCR2, CXCR3, CXCR4, CXCR5, CXCR6